Kinetic measurements of one enzymatic reaction
Homo sapiens: 3alpha-hydroxysteroid dehydrogenase (A-specific) (EC 1.1.1.213), AKR1C2 (P52895). Source: Structural and functional comparison of two human liver dihydrodiol dehydrogenases associated with 3 alpha-hydroxysteroid dehydrogenase activity (PMID 1554355).
  - reverse direction; tissue liver; rate law Michaelis-Menten; pH 7.4, 25 °C; kcat 0.009833 s^-1, concentration(NADPH) 0.0001 M, Km(5beta-Pregnane-3,20-dione) 2e-07 M
Homo sapiens: 3alpha-hydroxysteroid dehydrogenase (B-specific) (EC 1.1.1.50), AKR1C4 (P17516). Source: Structural and functional comparison of two human liver dihydrodiol dehydrogenases associated with 3 alpha-hydroxysteroid dehydrogenase activity (PMID 1554355).
  - reverse direction; tissue liver; rate law Michaelis-Menten; pH 7.4, 25 °C; Km(5beta-Pregnane-3,20-dione) 8e-07 M, kcat 0.05 s^-1, concentration(NADPH) 0.0001 M

Reaction: NADP+ + 3beta-Hydroxy-5beta-pregnane-20-one <-> H+ + NADPH + 5beta-Pregnane-3,20-dione (SABIO-RK)